Regulation of TBK1, IKKε-mediated activation of IRF3, IRF7 upon TLR3 ligation

Organism: Homo sapiens
Source: Reactome R-HSA-9828211

Parent pathway: TICAM1-dependent activation of IRF3/IRF7

Production of type I IFN genes in response to Toll-like receptor 3 (TLR3) and TLR4 ligands is mediated by TANK-binding kinase 1 (TBK1) or I-kappa-B kinase epsilon (IKKε, IKBKE), which phosphorylate IFN regulatory factor 3 (IRF3) and IRF7. The activity of TBK1 and/or IRF3, IRF7 is regulated by multiple mechanisms including post-translational modifications, protein-protein interactions, and protein degradation (Zhao W et al., 2013; Runde AP et al., 2022).
This Reactome module describes regulation of TBK1, IKKε activity by K63-linked ubiquitination of TBK1 and IKKε, and TBK1 interaction with OPTN.
Evidence (PubMed): 23395611, 35395857

Steps (the source gives no order):

Reaction 1: IKKε (IKBKE) is ubiquitinated within the activated TLR3 complex
Pathogen-associated inflammatory signaling pathways result in activation of inhibitor of kappaB kinase epsilon (IKKε, IKBKE) and its close homolog TANK-binding kinase 1 (TBK1). Activated TBK1 and IKKε (IKBKE) induce type I interferon production and modulate nuclear factor kappa-B (NF-kappa-B) signaling (Fitzgerald KA et al., 2003; Hemmi H et al., 2004; Gatot JS et al., 2007). Both TBK1 and IKKε (IKBKE) are regulated by K63-linked polyubiquitination on lysines 30 (K30) and 401 (K401) (Tu D et al., 2013; Zhou AY et al., 2013). Structural studies of TBK1 reveal a dimeric assembly which is mediated by several interfaces involving an N-terminal kinase domain (KD), a ubiquitin-like domain (ULD), and an alpha-helical scaffold dimerization domain (SDD) of TBK1 (Larabi A et al., 2013; Tu D et al., 2013). The ULD of TBK1 (and IKKε) is involved in the control of kinase activation, substrate presentation and downstream signaling (Ikeda F et al., 2007; Tu D et al., 2013). Ubiquitination of TBK1 rearranges the N-terminal KD into an active conformation while maintaining the overall dimer conformation (Larabi A et al., 2013). Although dimerization of IKKε (IKBKE) has not been demonstrated experimentally, the ubiquitination sites and dimer contacts are conserved in IKKε suggesting that TBK1 and IKKε are regulated through similar activation mechanisms (Tu D et al., 2013; Zhou AY et al., 2013).
This Reactome event shows ubiquitination of IKKε (IKBKE) at K30 and K401 within the activated TLR3 complex.
IKBKE:K63pUb-TANK:K63pUb-TRAF3:TICAM1:TLR3:viral dsRNA [endosome membrane] + 3 ubiquitin [cytosol] => K63pUb-IKBKE:K63pUb-TANK:K63pUb-TRAF3:TICAM1:TLR3:viral dsRNA [endosome membrane]
Where:
  IKBKE:K63pUb-TANK:K63pUb-TRAF3:TICAM1:TLR3:viral dsRNA = complex of 2 IKBKE, K63pUb-TANK:K63pUb-TRAF3:TRIF:activated TLR3
  K63pUb-TANK:K63pUb-TRAF3:TRIF:activated TLR3 = complex of 2 K63polyUb-TANK, K63polyUb-TRAF3:TRIF:activated TLR3
  K63polyUb-TANK: with ubiquitinylated lysine
  K63polyUb-TRAF3:TRIF:activated TLR3 = complex of 2 K63polyUb-TRAF3, viral dsRNA:TLR3:TRIF
  K63polyUb-TRAF3: with ubiquitinylated lysine
  viral dsRNA:TLR3:TRIF = complex of 2 TICAM1, viral dsRNA :TLR3
  viral dsRNA :TLR3 = complex of TLR3 ligand, 2 TLR3
  TLR3 ligand = any of Rotavirus dsRNA, HSV1 dsRNA intermediate form, HCV dsRNA intermediate form, HBV dsRNA intermediate form, FLUAV dsRNA Stranded
  ubiquitin = any of RPS27A(1-76), UBA52(1-76), UBB(1-76), UBB(77-152), UBB(153-228), UBC(1-76), UBC(77-152), UBC(153-228), UBC(229-304), UBC(305-380), UBC(381-456), UBC(457-532), UBC(533-608), UBC(609-684)
  K63pUb-IKBKE:K63pUb-TANK:K63pUb-TRAF3:TICAM1:TLR3:viral dsRNA = complex of K63polyUb-K30,K401-IKBKE homodimer, K63pUb-TANK:K63pUb-TRAF3:TRIF:activated TLR3
  K63polyUb-K30,K401-IKBKE homodimer = complex of 2 K63polyUb-K30,K401-IKBKE
  K63polyUb-K30,K401-IKBKE: with ubiquitinylated lysine at 30, ubiquitinylated lysine at 401
Evidence (PubMed): 23453969, 17599067, 17823124, 12692549, 15210742, 23453972, 10581243, 23453971
Follows, from another pathway: IKKε (IKBKE) binds K63-pUb-TANK:K63-pUb-TRAF3:TRIF:activated TLR3 (in TICAM1-dependent activation of IRF3/IRF7)

Reaction 2: TBK1 is ubiquitinated within the activated TLR3 complex
Pathogen‑associated inflammatory signaling pathways result in activation of TANK‑binding kinase 1 (TBK1) and its close homolog inhibitor of kappaB kinase epsilon (IKKε , IKBKE). Activated TBK1 and IKKε (IKBKE) induce type I interferon production and modulate nuclear factor kappa‑B (NF‑kappa‑B) signaling (Fitzgerald KA et al., 2003; Hemmi H et al., 2004; Taft J et al., 2021; Wegner J et al., 2023). Structural studies of TBK1 reveal a dimeric assembly that is mediated by several interfaces involving an N-terminal kinase domain (KD), an ubiquitin‑like domain (ULD), and an alpha‑helical scaffold dimerization domain (SDD) of TBK1 (Larabi A et al., 2013; Tu D et al., 2013). The ULD of TBK1 (and IKBKE) is involved in the control of kinase activation, substrate presentation, and downstream signaling (Ikeda F et al., 2007; Tu D et al., 2013). TBK1 dimer is a subject to K63‑linked polyubiquitination on lysines 30 (K30) and 401 (K401) (Tu D et al., 2013). Activation of TBK1 rearranges the N-terminal KD into an active conformation while maintaining the overall dimer conformation (Larabi A et al., 2013). The E3 Ub ligase(s) that catalyze this reaction in response to various stimuli are reviewed by Runde AP et al. (2022).
This Reactome reaction shows the ubiquitination of TBK1 at K30 and K401 within the activated TLR3 complex.
TBK1:K63polyUb-TANK:K63polyUb-TRAF3:TRIF:activated TLR3 [endosome membrane] + 3 ubiquitin [cytosol] => K63polyUb-TBK1:K63polyUb-TANK:K63polyUb-TRAF3:TRIF:activated TLR3 [endosome membrane]
Where:
  TBK1:K63polyUb-TANK:K63polyUb-TRAF3:TRIF:activated TLR3 = complex of 2 TBK1, K63pUb-TANK:K63pUb-TRAF3:TRIF:activated TLR3
  K63polyUb-TBK1:K63polyUb-TANK:K63polyUb-TRAF3:TRIF:activated TLR3 = complex of K63polyUb-K30,K401-TBK1 homodimer, K63pUb-TANK:K63pUb-TRAF3:TRIF:activated TLR3
  K63polyUb-K30,K401-TBK1 homodimer = complex of 2 K63polyUb-K30,K401-TBK1
  K63polyUb-K30,K401-TBK1: with ubiquitinylated lysine at 30, ubiquitinylated lysine at 401
Evidence (PubMed): 23453969, 17599067, 12692549, 15210742, 35395857, 23453972, 23453971
Follows, from another pathway: TBK1 binds K63-pUb-TANK:K63-pUb-TRAF3:TRIF:activated TLR3 (in TICAM1-dependent activation of IRF3/IRF7)

Reaction 3: OPTN binds TBK1 within the activated TLR3 complex
Optineurin (OPTN), also known as FIP2, HYPL, FIP-2, TFIIIA-INTP, HIP7 or NRP, is a multifunctional adaptor protein involved in various cellular processes. It contains several domains, including coiled-coil1 (CC1) domain and coiled-coil2 domain (CC2), a leucine zipper domain, an LC3-interacting region, and an ubiquitin (Ub)-binding domain (UBD), consisting of a ubiquitin-binding region of ABIN proteins and NEMO (UBAN) motif and a zinc finger (ZF) domain. OPTN functions through its ability to bind polyubiquitinated proteins via its C-terminal UBD with a preference for M1- and K63-linked polyUb chains (Gleason CE et al., 2011; Nakazawa S et al., 2016; Li F et al., 2018). OPTN has been implicated in regulating various pathways including autophagy, vesicle trafficking, innate immune signaling pathways, cell survival, and cell death (reviewed in Markovinovic A et al., 2017; Slowicka K & van Loo G 2018; Toth RP & Atkin JD 2018; Outlioua A et al., 2018).
In innate immune signaling pathways, OPTN controls the activation of type I interferons (IFNs) by regulating the activity of the serine/threonine kinase TBK1 (Gleason CE et al., 2011; Munitic I et al., 2013; Meena NP et al., 2016; Pourcelot M et al., 2016; Markovinovic A et al., 2018; O’Loughlin T et al., 2020). TBK1 is activated through phosphorylation and K63-linked polyubiquitination downstream of pattern recognition receptors (PRRs) such as Toll-like receptor 3 (TLR3), TLR4, or RIG-I-like receptors including DDX58 and IFIH1 (Fitzgerald et al. 2003; McWhirter et al., 2004; Sharma et al., 2003; Solis et al., 2007). Activated TBK1, in turn, phosphorylates and activates transcription factors IRF3 and IRF7, which are essential for the induction of type I IFNs.
This Reactome event shows interaction between OPTN and TBK1 downstream of the TLR3 signaling complex.
Coimmunoprecipitation assays show association between on OPTN and TBK1 in human and mouse cells (Morton S et al., 2008; Mankouri J et al., 2010; Gleason CE et al., 2011; Li F et al., 2016). Structural and biochemical studies reveal that the N-terminal region of OPTN interacts with the C-terminal domain of TBK1 (Morton S et al., 2008; Meena NP et al., 2016; Li F et al., 2016, 2018) with micromolar affinity (Li F et al., 2016). Both constitutive (Mankouri J et al., 2010; Gleason CE et al., 2011; Richter B et al., 2016) and stimuli-induced (Pourcelot M et al., 2016; Meena NP et al., 2016) interactions between OPTN and TBK1 have been observed. The functional UBD of OPTN is required for OPTN-mediated regulation of the TBK1:IRF3 signaling axis in human and mouse cells (Mankouri J et al. 2010; Gleason CE et al. 2011; Munitic I et al. 2013; Genin P et al. 2015; Meena NP et al., 2016; Pourcelot M et al., 2016; Markovinovic A et al., 2018; O’Loughlin T et al., 2020). Further, phosphorylation of OPTN by TBK1 at S177, S473 or S513 enhances the polyUb-binding function of OPTN (Richter B et al., 2016; Li F et al., 2018). Notably, TBK1-mediated phosphorylation of OPTN at S473 has been shown to broaden the binding specificity of OPTN to other polyUb chains including K48-linked (Li F et al., 2018). Additionally, the expression of OPTN is regulated by NF-kappa-B signaling (Sudhakar C et al., 2009) and is enhanced upon activation of either TLR3 or DDX58 or upon stimulation with tumor necrosis factor alpha (TNFα) in various human epithelial cells (Sudhakar C et al., 2009; Mankouri J et al., 2010; O’Loughlin T et al., 2020). These data suggest that a microbial infection leads to NF-kappa-B-mediated upregulation of OPTN, which directly interacts with TBK1. The C-terminal UBD of OPTN binds polyubiquitinated TBK1 enhancing the regulatory function of OPTN.
The role of OPTN in type I IFN responses remains controversial. While OPTN facilitates type I IFN responses by promoting TBK1 activation, IRF3 phosphorylation, and IFNβ production (Gleason CE et al., 2011; Munitic I et al., 2013; Slowicka K et al., 2016; Meena NP et al., 2016; Pourcelot M et al., 2016; Markovinovic A et al., 2018; Bakshi S et al., 2017), it can also have a negative impact on the PRR-induced TBK1-IRF3 signaling pathway (Mankouri J et al., 2010; Munitic I et al., 2013; Genin P et al., 2015; O’Loughlin T et al., 2020; Fukushi M et al., 2023).
The subcellular localization of OPTN has an influence on type I IFN and NF-kappa-B signaling pathway activity (Pourcelot M et al., 2016; O’Loughlin T et al., 2020).
Taken together, these data suggest that OPTN binds TBK1 to control induction of type I IFNs in response to microbial infection downstream of PRRs. Further research is needed to fully understand the physiological consequences of the TBK1:OPTN interaction.
TBK1:K63polyUb-TANK:K63polyUb-TRAF3:TRIF:activated TLR3 [endosome membrane] + OPTN [cytosol] => OPTN:TBK1:K63polyUb-TANK:K63polyUb-TRAF3:TRIF:activated TLR3 [endosome membrane]
Where:
  OPTN:TBK1:K63polyUb-TANK:K63polyUb-TRAF3:TRIF:activated TLR3 = complex of TBK1:K63polyUb-TANK:K63polyUb-TRAF3:TRIF:activated TLR3, OPTN
Evidence (PubMed): 16846591, 32376785, 27086836, 27552911, 37352136, 21862579, 27035970, 28456633, 27620379, 29394115, 20174559, 18307994, 30017954, 27538435, 19340308, 24244017, 12692549, 14679297, 29755463, 29875767, 29692786, 28159912, 26677802, 25923723
Follows, from another pathway: TBK1 binds K63-pUb-TANK:K63-pUb-TRAF3:TRIF:activated TLR3 (in TICAM1-dependent activation of IRF3/IRF7)

Participating genes (11): IKBKE, OPTN, RPS27A, TANK, TBK1, TICAM1, TLR3, TRAF3, UBA52, UBB, UBC